iopromide
Rattus norvegicus, Comparative Toxicogenomics Database, MeSH C038192

Iopromide results in increased expression of protein:
- Edn1 (PMID 21354280)

Iopromide results in decreased expression of protein:
- Nos2 (PMID 21354280)
